5,6,7,8-tetrahydromethanopterin biosynthesis in Archaeoglobus fulgidus (strain ATCC 49558 / DSM 4304 / JCM 9628 / NBRC 100126 / VC-16)

Class: Cofactor biosynthesis

Member: Beta-ribofuranosylphenol 5'-phosphate synthase, gene AF_2089, UniProt O28190, EC 2.4.2.54
  5-phospho-alpha-D-ribose 1-diphosphate + 4-hydroxybenzoate + H(+) => 4-(beta-D-ribofuranosyl)phenol 5'-phosphate + CO2 + diphosphate [RHEA:48556]
  4-aminobenzoate + 5-phospho-alpha-D-ribose 1-diphosphate + H(+) => 4-(beta-D-ribofuranosyl)aminobenzene 5'-phosphate + CO2 + diphosphate [RHEA:35815] PMID:12142414
  Evidence for the pathway: curator inference (PMID:12142414)
Member: GTP cyclohydrolase MptA, gene mptA (AF_1179), UniProt O29088, EC 3.5.4.39
  GTP + H2O = 7,8-dihydroneopterin 2',3'-cyclic phosphate + formate + diphosphate + H(+) [RHEA:25860]
  Cofactors: Fe(2+)
  Function: Converts GTP to 7,8-dihydro-D-neopterin 2',3'-cyclic phosphate, the first intermediate in the biosynthesis of coenzyme methanopterin.
  Evidence for the pathway: by sequence model
